Ortholog: small nucleolar RNA SNORD58
KEGG ortholog K26310
Symbol: SNORD58, U58

Functional classification:
* KEGG Orthology (KO) > Brite Hierarchies > Protein families: genetic information processing > Ribosome biogenesis
* KEGG Orthology (KO) > Brite Hierarchies > RNA family > Non-coding RNAs
* Ribosome biogenesis > Related small nucleolar RNAs > Box C/D snoRNAs > SnoRNAs act as guides for 2'-O-ribose methylation
* Non-coding RNAs > Small nucleolar RNA

Genes in model organisms:
* Homo sapiens (human): SNORD58C, 124903416, SNORD58B, SNORD58A
* Mus musculus (house mouse): Snord58b, Gm22354, Gm23301, Gm26202
* Rattus norvegicus (rat): 120098351, Snord58a, Snord58b

References:
* Kiss-Laszlo Z et al. Site-specific ribose methylation of preribosomal RNA: a novel function for small nucleolar RNAs. Cell 85:1077-88 (1996) PMID:8674114
